Regulon: NrdR regulon
Species: Erwinia carotovora subsp. atroseptica SCRI1043
Database: RegPrecise 3
Biological process: Ribonucleotide reductases
Effector: Deoxyribonucleotides
Regulator family: NrdR
Regulator locus tag: ECA1125
Regulog: NrdR - Enterobacteriales
Regulator type: Transcription factor
Regulation mode: repressor
Size: 9 genes in 3 operons
Method: comparative genomics reconstruction; positions are relative to the first gene's start codon

Regulated operons:
- nrdA-nrdB-yfaE. Sites: ACTCACCATGTAGTAG at -129 (score 3.6); CACCTATATCTAGTAT at -98 (score 5.6). Genes: nrdA (ECA1199): Ribonucleotide reductase of class Ia (aerobic), alpha subunit (EC 1.17.4.1); nrdB (ECA1198): Ribonucleotide reductase of class Ia (aerobic), beta subunit (EC 1.17.4.1); yfaE (ECA1197): ferredoxin.
- nrdH-nrdI-nrdE-nrdF. Sites: ATCATATATCTTGTGT at -162 (score 4.4); TATCTACATCTAGTAT at -131 (score 5.3). Genes: nrdH (ECA3335): Glutaredoxin-like protein NrdH, required for reduction of Ribonucleotide reductase class Ib; nrdI (ECA3336): Ribonucleotide reductase stimulatory protein NrdI; nrdE (ECA3337): Ribonucleotide reductase of class Ib (aerobic), alpha subunit (EC 1.17.4.1); nrdF (ECA3338): Ribonucleotide reductase of class Ib (aerobic), beta subunit (EC 1.17.4.1).
- nrdD-nrdG. Sites: TTTCAATATATAGTGC at -132 (score 4.4); TACCTACATATAGTGT at -101 (score 5.5). Genes: nrdD (ECA0375): Ribonucleotide reductase of class III (anaerobic), large subunit (EC 1.17.4.2); nrdG (ECA0374): Ribonucleotide reductase of class III (anaerobic), activating protein (EC 1.97.1.4).
